# STING1 (stimulator of interferon response cGAMP interactor 1)

Organism: Homo sapiens
Source: PhosphoSitePlus regulatory sites

Modified sites with a known effect (12):
- K150 ubiquitylation: EISAVCEkGNFNVAH | domain TMEM173 | function: protein degradation; intracellular localization | process: transcription, inhibited; signaling pathway regulation | note: regulation of virus-triggered signaling and antiviral response via IRF3 activation | PMID 19285439
- T229 O-GlcNAc: LDKLPQQtGDHAGIK | function: molecular association, regulation; ubiquitination; intracellular localization | process: transcription, altered; signaling pathway regulation | protein binding: TRIM56 (induced) | note: induces TBK1-IRF3 and NF-kB signaling | PMID 38429625
- K236 ubiquitylation: TGDHAGIkDRVYSNS | function: molecular association, regulation; ubiquitination; intracellular localization | process: signaling pathway regulation | note: Stimulator of interferon (IFN) genes, STING translocation from the ER to the Golg, downstream IFN signaling pathways, immune response from DNA virus infection | PMID 37955227
- Y240 phosphorylation: AGIKDRVySNSIYEL | domain TMEM173 | function: intracellular localization; phosphorylation | process: transcription, induced | note: primes phosphorylation at S245 | PMID 34933455
- Y245 phosphorylation: RVYSNSIyELLENGQ | domain TMEM173 | function: molecular association, regulation; protein stabilization; intracellular localization; phosphorylation | process: autophagy, inhibited; transcription, induced; signaling pathway regulation | protein binding: IRF3 (induced) | PMID 31527250; 32926474; 34933455
- K338 ubiquitylation: RHLRQEEkEEVTVGS | function: protein degradation | note: UFL1 reduces STING ubiquitination | PMID 35871231
- K338 acetylation: RHLRQEEkEEVTVGS | function: protein degradation | process: autophagy, induced; signaling pathway regulation | protein binding: beclin 1 (induced); STING (disrupted) | note: Beclin1 mediated acetylation of STING, inhibits STING signal transduction, dimerization of STING | PMID 37081450
- K347 ubiquitylation: EVTVGSLkTSAVPST | function: protein degradation | note: UFL1 reduces STING ubiquitination | PMID 35871231
- S355 phosphorylation: TSAVPSTsTMSQEPE | function: activity, induced; molecular association, regulation; intracellular localization; phosphorylation | process: carcinogenesis, inhibited; transcription, induced | protein binding: STEEP1 (induced); STING (induced) | note: induces phosphorylation of MAPKs | PMID 37832545
- S358 phosphorylation: VPSTSTMsQEPELLI | function: activity, induced; molecular association, regulation | protein binding: TBK1 (induced) | note: with c-di-GMP, S358A shows weaker binding; activates IRF-E and enhances interaction between TBK1 and IRF3.;  truncated STING (residues 139?344 only) showed additional binding sites | PMID 18818105; 22579474
- S366 phosphorylation: QEPELLIsGMEKPLP | function: activity, induced; protein degradation; protein stabilization; molecular association, regulation; intracellular localization; phosphorylation | process: autophagy, induced; carcinogenesis, inhibited; apoptosis, inhibited; transcription, induced; transcription, inhibited; signaling pathway regulation | protein binding: AP1M1 (induced); IRF3 (induced); STING (induced); AP1S1 (induced) | note: induces the  cGAS-STING pathway | PMID 24119841; 25636800; 31527250; 32268090; 33906974; 34799452; 36261523; 36972172; 37788673
- K370 ubiquitylation: LLISGMEkPLPLRTD | function: protein degradation | note: UFL1 reduces STING ubiquitination | PMID 35871231

Protein type: Apoptosis; Endoplasmic reticulum; Membrane protein, integral; Membrane protein, multi-pass; Mitochondrial
UniProt: Q86WV6
